Pathway figure: Proposed regulatory pathway for astragaloside IV action in inhibition of adipose lipolysis
Paper: Astragaloside IV Inhibits Adipose Lipolysis and Reduces Hepatic Glucose Production via Akt Dependent PDE3B Expression in HFD-Fed Mice. Qun Du, et al. Front Physiol. 2018;9:15. PMC5787100, F8
Automatic matches of the figure's words to Homo sapiens gene names (unchecked): PRKAR1B, PRKACA, MFAP1, PDE3B, PRKAR1A, PRKACG, AKT3, PRKACB, AKT2, AKT1, PRKAR2B, PRKAR2A

Caption: The proposed regulatory pathway for astragaloside IV action in inhibition of adipose lipolysis. Astragaloside IV (AIV) activated Akt and prevented cAMP accumulation in adipose tissue by protecting PDE3B induction from inflammation- associated impairment, and thereby inhibited lipolysis via blocking cAMP/PKA activation and decreased hepatic glucose production via reducing hepatic lipid deposition.
